Pathway: L-methionine biosynthesis via salvage pathway
Organism: Gluconobacter oxydans (strain 621H) (Gluconobacter suboxydans)

Class: Amino-acid biosynthesis

Sub-pathway: L-methionine from S-methyl-5-thio-alpha-D-ribose 1-phosphate
Step 1 of 6: Methylthioribose-1-phosphate isomerase, gene mtnA (GOX1605), UniProt Q5FQK0, EC 5.3.1.23
  5-(methylsulfanyl)-alpha-D-ribose 1-phosphate = 5-(methylsulfanyl)-D-ribulose 1-phosphate [RHEA:19989]
  Function: Catalyzes the interconversion of methylthioribose-1-phosphate (MTR-1-P) into methylthioribulose-1-phosphate (MTRu-1-P).
  Evidence for the pathway: by sequence model
Step 2 of 6: Methylthioribulose-1-phosphate dehydratase, gene mtnB (GOX1242), UniProt Q5FRJ3, EC 4.2.1.109
  5-(methylsulfanyl)-D-ribulose 1-phosphate = 5-methylsulfanyl-2,3-dioxopentyl phosphate + H2O [RHEA:15549]
  Cofactors: Zn(2+)
  Evidence for the pathway: by sequence model
Step 3 of 6: Enolase-phosphatase E1, gene mtnC (GOX1244), UniProt Q5FRJ1, EC 3.1.3.77
  5-methylsulfanyl-2,3-dioxopentyl phosphate + H2O = 1,2-dihydroxy-5-(methylsulfanyl)pent-1-en-3-one + phosphate [RHEA:21700]
  Cofactors: Mg(2+)
  Evidence for the pathway: by sequence model
Step 4 of 6: Enolase-phosphatase E1, gene mtnC (GOX1244), UniProt Q5FRJ1, EC 3.1.3.77
  5-methylsulfanyl-2,3-dioxopentyl phosphate + H2O = 1,2-dihydroxy-5-(methylsulfanyl)pent-1-en-3-one + phosphate [RHEA:21700]
  Cofactors: Mg(2+)
  Evidence for the pathway: by sequence model
Step 5 of 6: Acireductone dioxygenase, gene mtnD (GOX1243), UniProt Q5FRJ2, EC 1.13.11.54, 1.13.11.53
  1,2-dihydroxy-5-(methylsulfanyl)pent-1-en-3-one + O2 = 3-(methylsulfanyl)propanoate + CO + formate + 2 H(+) [RHEA:14161]
  1,2-dihydroxy-5-(methylsulfanyl)pent-1-en-3-one + O2 = 4-methylsulfanyl-2-oxobutanoate + formate + 2 H(+) [RHEA:24504]
  Cofactors: Fe(2+), Ni(2+)
  Function: Catalyzes 2 different reactions between oxygen and the acireductone 1,2-dihydroxy-3-keto-5-methylthiopentene (DHK-MTPene) depending upon the metal bound in the active site. Fe-containing acireductone dioxygenase (Fe-ARD) produces formate and 2-keto-4-methylthiobutyrate (KMTB), the alpha-ketoacid precursor of methionine in the methionine recycle pathway. Ni-containing acireductone dioxygenase (Ni-ARD) produces methylthiopropionate, carbon monoxide and formate, and does not lie on the methionine recycle pathway.
  Evidence for the pathway: by sequence model
